Pathway figure: Phosphortlated Smad3 is stabilized by ERG in prostate cells
Paper: Ets Related Gene and Smad3 Proteins Collaborate to Activate Transforming Growth Factor-Beta Mediated Signaling Pathway in ETS Related Gene-Positive Prostate Cancer Cells. Jinbo Fang, et al. J Pharm Sci Pharmacol. ;1(3):175-181. PMC4347898, Figure 5
Possible Homo sapiens genes, matched automatically to the figure's text: SMAD2, SMAD3, ERG

Caption: Phosphortlated Smad3 is stabilized by ERG in prostate cells. Smad3 is phosphorylated by TGF-β through binding to its receptor. Phosphorylated Smad3 forms a complex with phosphorylated Smad2 and the co-Smad (Smad4) and translocates to the nucleus. Phosphorylated Smad3 is stabilized by binding to ERG in nucleus. (CF: Co-factor; P: Phosphorylated group).
